S1PR4: pathway-derived functional interactions
Reactome functional interaction network. Organism: Homo sapiens.

- S1PR4 acts on [activation] CDC42, MAPK1, MAPK3, PLCG1, RHOA.
- S1PR4 is functionally linked, without direction, to [same complex, shared input] GNA12, GNA13, GNAI1, GNAI2, GNAI3, GNAO1, GNAT3, GNAZ, GNB1, GNG2.
- S1PR4 is inhibited by (-) [inhibition] GPSM1, GPSM3.